Linogliride
KEGG drug group DG02893

Members
- D04739  Linogliride (USAN/INN)
- D04740  Linogliride fumarate (USAN)
